IMP biosynthesis via de novo pathway in Brucella abortus (strain S19)

Class: Purine metabolism

Sub-pathway: 5-amino-1-(5-phospho-D-ribosyl)imidazole from N(2)-formyl-N(1)-(5-phospho-D-ribosyl)glycinamide
Step 1 of 2: Phosphoribosylformylglycinamidine synthase subunit PurL, gene purL (BAbS19_I07990), UniProt B2S573, EC 6.3.5.3
  N(2)-formyl-N(1)-(5-phospho-beta-D-ribosyl)glycinamide + L-glutamine + ATP + H2O = 2-formamido-N(1)-(5-O-phospho-beta-D-ribosyl)acetamidine + L-glutamate + ADP + phosphate + H(+) [RHEA:17129]
  Location: Cytoplasm
  Function: Part of the phosphoribosylformylglycinamidine synthase complex involved in the purines biosynthetic pathway. Catalyzes the ATP-dependent conversion of formylglycinamide ribonucleotide (FGAR) and glutamine to yield formylglycinamidine ribonucleotide (FGAM) and glutamate. The FGAM synthase complex is composed of three subunits. PurQ produces an ammonia molecule by converting glutamine to glutamate. PurL transfers the ammonia molecule to FGAR to form FGAM in an ATP-dependent manner. PurS interacts with PurQ and PurL and is thought to assist in the transfer of the ammonia molecule from PurQ to PurL.
  Evidence for the pathway: by sequence model
Step 2 of 2: Phosphoribosylformylglycinamidine cyclo-ligase, gene purM (BAbS19_I06840), UniProt B2S4W8, EC 6.3.3.1
  2-formamido-N(1)-(5-O-phospho-beta-D-ribosyl)acetamidine + ATP = 5-amino-1-(5-phospho-beta-D-ribosyl)imidazole + ADP + phosphate + H(+) [RHEA:23032]
  Location: Cytoplasm
  Evidence for the pathway: by sequence model

Sub-pathway: 5-amino-1-(5-phospho-D-ribosyl)imidazole-4-carboxamide from 5-amino-1-(5-phospho-D-ribosyl)imidazole-4-carboxylate
Step 1 of 2: Phosphoribosylaminoimidazole-succinocarboxamide synthase, gene purC (BAbS19_I08040), UniProt B2S578, EC 6.3.2.6
  5-amino-1-(5-phospho-D-ribosyl)imidazole-4-carboxylate + L-aspartate + ATP = (2S)-2-[5-amino-1-(5-phospho-beta-D-ribosyl)imidazole-4-carboxamido]succinate + ADP + phosphate + 2 H(+) [RHEA:22628]
  Evidence for the pathway: by sequence model

Sub-pathway: 5-formamido-1-(5-phospho-D-ribosyl)imidazole-4-carboxamide from 5-amino-1-(5-phospho-D-ribosyl)imidazole-4-carboxamide (10-formyl THF route)
Step 1 of 1: Bifunctional purine biosynthesis protein PurH, gene purH (BAbS19_I17050), UniProt B2S7P0, EC 2.1.2.3, 3.5.4.10
  (6R)-10-formyltetrahydrofolate + 5-amino-1-(5-phospho-beta-D-ribosyl)imidazole-4-carboxamide = 5-formamido-1-(5-phospho-D-ribosyl)imidazole-4-carboxamide + (6S)-5,6,7,8-tetrahydrofolate [RHEA:22192]
  IMP + H2O = 5-formamido-1-(5-phospho-D-ribosyl)imidazole-4-carboxamide [RHEA:18445]
  Evidence for the pathway: by sequence model

Sub-pathway: IMP from 5-formamido-1-(5-phospho-D-ribosyl)imidazole-4-carboxamide
Step 1 of 1: Bifunctional purine biosynthesis protein PurH, gene purH (BAbS19_I17050), UniProt B2S7P0, EC 2.1.2.3, 3.5.4.10
  (6R)-10-formyltetrahydrofolate + 5-amino-1-(5-phospho-beta-D-ribosyl)imidazole-4-carboxamide = 5-formamido-1-(5-phospho-D-ribosyl)imidazole-4-carboxamide + (6S)-5,6,7,8-tetrahydrofolate [RHEA:22192]
  IMP + H2O = 5-formamido-1-(5-phospho-D-ribosyl)imidazole-4-carboxamide [RHEA:18445]
  Evidence for the pathway: by sequence model
